Activation, SREBF1 leads to Increase, Liver steatosis
Key event relationship 1662, AOP-Wiki
Upstream event: Activation, SREBF1
Downstream event: Increase, Liver steatosis

Part of:
- AKT2 activation leading to hepatic steatosis (AOP 62)